G-alpha (I) (guanine nucleotde  binding proteins I type)
Signalling relations curated in SPIKE. Organism: Homo sapiens.

- Family with members: GNAT3, GNAZ, GNAT1, GNAI1, GNAI2, GNAT2, GNAI3, GNAO1
- Member of: G-alpha proteins (family)